Curated chemical-gene interactions, Comparative Toxicogenomics Database
Organism: Homo sapiens

The compound results in increased expression of protein:
- FOXM1 (PMID 39425454)

Compound: AGK2 compound (MeSH C521855)
